Relations of Homo sapiens PRELID1 in Comparative Toxicogenomics Database, through Pathway Commons
This database curates links between chemicals and genes. Its gene-to-gene pairs are inferred by rule, often only because both genes are linked to the same chemical, so the cited papers may not show a direct effect.

PRELID1 has its state changed by AQP7 [PMID 11972053, 32406909]; AQP9 [PMID 11972053, 19341753, 32406909]; AS3MT [PMID 28537708, 32406909]; CTSL [PMID 23968587, 32406909]; GSTO1 [PMID 16930657, 32406909]; PNP [PMID 12928150, 19248796, 32406909]; SLCO1B1 [PMID 16479312, 32406909].
PRELID1 is affected by CGP 52608 [PMID 28238834]; arsenite(3-) [PMID 32406909]; atrazine [PMID 22378314]; bisphenol A [PMID 21786754, 30903817]; caffeine [PMID 11793227]; copper(II) sulfate [PMID 19549813]; crocidolite asbestos [PMID 29523930]; cyclosporin A [PMID 25562108]; disodium selenite [PMID 18175754]; doxorubicin [PMID 26873546, 29803840]; nickel atom [PMID 25583101]; paracetamol [PMID 11793227, 25704631]; sodium arsenite [PMID 34032870]; sunitinib [PMID 31533062]; thioacetamide [PMID 11793227]; valproic acid [PMID 23179753].
PRELID1 is in a complex with G3BP1; RORA.